MNXR199464: reaction in the MetaNetX namespace

Reaction: diphosphate (MNXM11) + a (2E)-unsaturated fatty acyl-[acp] (MNXM1562608) + AMP (MNXM728294) = a (2E)-unsaturated fatty acid (MNXM1562758) + ATP (MNXM3) + a soluble [acyl-carrier protein] (MNXM740695)
Not balanced or not checked.
Compounds:
- diphosphate (MNXM11; chebi:33019), HO7P2, charge -3, SMILES [H]OP(=O)([O-])OP(=O)([O-])[O-]
- a (2E)-unsaturated fatty acyl-[acp] (MNXM1562608; metacycM:2E-Unsaturated-Fatty-Acyl-ACP), C17H26N3O9PS*3, charge -1, SMILES [*]/C=C/C(=O)SCCNC(=O)CCNC(=O)[C@H](O)C(C)(C)COP(=O)([O-])OC[C@H](N[*])C([*])=O
- AMP (MNXM728294; chebi:456215), C10H12N5O7P, charge -2, SMILES NC1=NC=NC2=C1N=CN2[C@@H]1O[C@H](COP(=O)([O-])[O-])[C@@H](O)[C@H]1O
- a (2E)-unsaturated fatty acid (MNXM1562758; metacycM:CPD-24906), C3H2O2*, charge -1, SMILES [*]/C=C/C(=O)[O-]
- ATP (MNXM3; chebi:30616), C10H12N5O13P3, charge -4, SMILES NC1=NC=NC2=C1N=CN2[C@@H]1O[C@H](COP(=O)([O-])OP(=O)([O-])OP(=O)([O-])[O-])[C@@H](O)[C@H]1O
- a soluble [acyl-carrier protein] (MNXM740695; metacycM:ACP), C14H25N3O8PS*2, charge -1, SMILES [*]N[C@@H](COP(=O)([O-])OCC(C)(C)[C@@H](O)C(=O)NCCC(=O)NCCS)C([*])=O
EC numbers: 6.2.1

The same reaction in each source database:
- MetaCyc RXN-22671: a (2E)-unsaturated fatty acid + a soluble [acyl-carrier protein] + ATP => a (2E)-unsaturated fatty acyl-[acp] + AMP + diphosphate
